SHANK2-AS3 (Homo sapiens): relations recorded in Comparative Toxicogenomics Database

SHANK2-AS3 is affected by 2-palmitoylglycerol [PMID 37199045]; clothianidin [PMID 31626844].